Pathway figure: Astrocyte glycogen and lactate: new insights into learning and memory mechanisms
Paper: Astrocyte glycogen and lactate: new insights into learning and memory mechanisms. Cristina M. Alberini, et al. Glia. ;66(6):1244-1262. PMC5903986, F1
Candidate Homo sapiens genes, from OCR of the figure and alias matching: BDNF, PSD, SRC, MTOR

Caption: Most literature’s figures available thus far illustrating molecular mechanisms underlying learning and memory depict only pre and postsynaptic neurons and relative mechanisms of interest. One example is the following: learning-induced release of neurotransmitters (e.g. glutamate) and of neuronal growth factors (e.g. BDNF) activate different families of receptors, enabling the recruitment of various intracellular signaling pathways involving second messengers (e.g. Ca2+, cAMP) and protein kinases (e.g. CamKII, PKA). These signaling pathways regulate: 1) post-translational modifications [e.g., phosphorylation (P) of postsynaptic glutamatergic receptors]; 2) activation of a CREB-regulated gene cascade leading to the expression of target genes, including IEGs (e.g., C/EBP, c-Fos, Zif268), which in turn regulate the expression of late response genes critical for long-lasting functional (e.g., membrane translocation of new receptors) and structural neuronal changes (e.g., dendritic spine morphological changes). This gene expression is regulated by epigenetic mechanisms [e.g. histone acetylation and/or methylation (M), DNA methylation] as well as by several post-transcriptional and translational mechanisms including the mTOR pathway and microRNAs. Abbreviations: AC (adenylyl cyclase); AKT (protein kinase B or Akt); AMPAR (α-amino-3-hydroxy-5-methyl-4-isoxazolepropionic acid receptor); BDNF (brain-derived neurotrophic factor); CaM (calmodulin); CaMKII/IV (Ca++-calmodulin kinase II/IV); cAMP (cyclic adenosine monophosphate); C/EBP (CCAAT/enhancer binding protein); CRE (cAMP response element); CREB (cAMP response element binding protein); DAG (diacylglycerol); GPCR (G protein–coupled receptors); IEGs (immediate early genes); IP3 (inositol trisphosphate); IP3R (inositol trisphosphate receptor); MSK (mitogen and stress activated protein kinase); mTOR (mammalian target of rapamycin); NMDAR (N-methyl-D-aspartate receptor); p70S6K (ribosomal protein S6 kinase beta-1); PI3K (phosphoinositide 3-kinase); PKA (protein kinase A); PKC (protein kinase C); PKMζ(protein kinase M zeta); PLC (phospholipase C); PSD-95 (post-synaptic density 95); RSK (ribosomal s6 kinase family); Src (proto-oncogene tyrosine-protein kinase); TGs (target genes); Trk (tyrosine receptor kinase); VSCC (voltage-sensitive calcium channel). Notably, multiple cell types in the brain express many of these mechanisms.
